MNXR135275: Latia-luciferin, hydrogen-donor:oxygen oxidoreductase (demethylating)

Reaction: AH2 (MNXM1102421) + Latia luciferin (MNXM4650) + 2 O2 (MNXM735438) = CO2 (MNXM13) + hn (MNXM162292) + A (MNXM35) + formate (MNXM39) + oxidized Latia luciferin (MNXM4763) + H2O (WATER)
Not balanced or not checked.
Compounds:
- AH2 (MNXM1102421; seedM:cpd11610)
- Latia luciferin (MNXM4650; chebi:17269), C15H24O2, charge 0, SMILES CC1=C(CC/C(C)=C/OC=O)C(C)(C)CCC1
- O2 (MNXM735438; chebi:15379), O2, charge 0, SMILES O=O
- CO2 (MNXM13; chebi:16526), CO2, charge 0, SMILES O=C=O
- hn (MNXM162292; keggC:C00205)
- A (MNXM35; chebi:13193), H4*, charge 0, SMILES [H][*]([H])([H])[H]
- formate (MNXM39; chebi:15740), CHO2, charge -1, SMILES [H]C(=O)[O-]
- oxidized Latia luciferin (MNXM4763; chebi:18015), C13H22O, charge 0, SMILES CC(=O)CCC1=C(C)CCCC1(C)C
- H2O (WATER; mnx:WATER), H2O, charge 0, SMILES [H]O[H]
EC numbers: 1.14.99.21 (Latia-luciferin monooxygenase (demethylating))

The same reaction in each source database:
- ModelSEED rxn06521 (Latia-luciferin, hydrogen-donor:oxygen oxidoreductase (demethylating); (demethylating); Latia-luciferin, hydrogen-donor:oxygen oxidoreductase; R03907): 2 O2 + Latia luciferin + AH2 = H2O + CO2 + Formate + Oxidized Latia luciferin + A + hn
